Reaction: enolpyruvoyl-2-diphospho-5'-guanosine:7,8-didemethyl-8-hydroxy-5-deazariboflavin 2-phosphoenolpyruvate transferase
KEGG reaction R12648

## Equation
Enolpyruvoyl-2-diphospho-5'-guanosine + 7,8-Didemethyl-8-hydroxy-5-deazariboflavin <=> GMP + Dehydro coenzyme F420-0

## Compounds
  GMP (C00144, C10H14N5O8P)
  7,8-Didemethyl-8-hydroxy-5-deazariboflavin (C19154, C16H17N3O7)
  Dehydro coenzyme F420-0 (C22277, C19H20N3O12P)
  Enolpyruvoyl-2-diphospho-5'-guanosine (C22297, C13H17N5O13P2)

## Substrate-product pairs
  GMP / Enolpyruvoyl-2-diphospho-5'-guanosine (RC00002)
  7,8-Didemethyl-8-hydroxy-5-deazariboflavin / Dehydro coenzyme F420-0 (RC00017)

## Pathways
  Methane metabolism (map00680)
  Metabolic pathways (map01100)
  Microbial metabolism in diverse environments (map01120)

## Enzymes
  2-phospho-L-lactate transferase (EC 2.7.8.28)

## Orthologs
  LPPG:FO 2-phospho-L-lactate transferase (cofD, K11212)
